The Stomatin/Podocin/Band 7/Nephrosis.2/SPFH (Stomatin) Family (TC 8.A.21)
============================================================

Transporter Classification Database family. Class 8: Accessory Factors Involved in Transport; subclass 8.A: Auxiliary transport proteins. 16 transport systems.

8.A.21.1.1  Erythrocyte stomatin (STOM; Band 7) (Similar to Mechanosensory protein Mec2, a stomatin-like subunit of the ASIC channel with TC# 1.A.6.2.2). STOM is an inhibitor of ASIC3 (TC# 1.A.6.1.2), and is anchored to the ASIC3 channel via a site on the distal C-terminus of the channel. This interaction stabilizes the desensitized state via an interaction with TMS1 in ASIC3 (Klipp et al. 2020).
  Example: Stomatin of Homo sapiens (P27105) [Animals]
  Protein: STOM (P27105) - Stomatin - Homo sapiens (Human) - 1 TMS - Cell membrane / Single-pass membrane protein / Cytoplasmic side
  OMIM: 133090
  PMIDs: 1883838, 1547348, 8825639, 7592848, 15164053, 15489334, 8373790, 9243190, 9512664, 9642292, 10338112, 12130500, 12643545, 16766530, 17081065, 18669648
  Pfam: PF01145

8.A.21.1.2  Podocin of 383 aas and 1 TMS. Expressed exclusively in the slit-diaphragm of podocytes. Mutations lead to steroid resistance followed by renal disease (Mulukala et al. 2016). Podocytes are crucial cells of the glomerular filtration unit that play a vital role at the interface of the blood-urine barrier. Podocyte slit-diaphragm is a modified tight junction that facilitates size and charge-dependent permselectivity. Several proteins including podocin, nephrin (TC# 8.a.23.1.33), CD2AP (8.A.34.1.5), and TRPC6 (1.A.4.1.5) form a macromolecular assembly that constitutes the slit-diaphragm that resembles tight junctions. Podocin is an integral membrane protein attached to the inner membrane of the podocyte via a short transmembrane region (101-125). The cytosolic N- and C-termini help podocin attain a hook-like structure. The protein forms a homooligomer, a 16-mer (Mulukala et al. 2020).
  Example: Podocin of Homo sapiens
  Protein: NPHS2 (Q9NP85) - Podocin - Homo sapiens (Human) - 2 TMS - Endoplasmic reticulum

8.A.21.1.3  Stomatin-like protein 3, STROML3 of 291 aas and 2 TMSs. Functions in the regulation of ASIC channels in mobile vesicles in sensory neurons (Lapatsina et al. 2012).
  Example: STROML3 of Homo sapiens
  Protein: STOML3 (Q8TAV4) - Stomatin-like protein 3 - Homo sapiens (Human) - 2 TMS - Cell membrane / Single-pass type III membrane protein

8.A.21.1.4  Protease modulator HflC of 287 aas and 1 N-terminal TMS.
  Example: HflC of sulfur-oxidizing endosymbiont of Gigantopelta aegis
  Protein: WP_198263584.1 - protease modulator HflC - sulfur-oxidizing endosymbiont of Gigantopelta aegis - 1 TMS

8.A.21.2.1  Stomatin homologue. Cleavage of this protein by a protease encoded within the same operon as the stomatin has been reported to open an ion channel (Yokoyama and Matsui, 2005).
  Example: Stomatin homologue and its protease of Pyrococcus horikoshii [Prokaryotes]
  Proteins: PH1510 (O59179) - Membrane-bound protease PH1510 - Pyrococcus horikoshii (strain ATCC 700860 / DSM 12428 / JCM 9974 / NBRC 100139 / OT-3) - 7 TMS; PH1511 (O59180) - Stomatin homolog PH1511 - Pyrococcus horikoshii (strain ATCC 700860 / DSM 12428 / JCM 9974 / NBRC 100139 / OT-3) - 3 TMS - Membrane / Single-pass membrane protein
  Structures: 3BK6, 2DEO, 3BPP, 3VIV, 3WG5, 3WWV, 6M4B
  PMIDs: 9679194
  Pfam: PF01145, PF00574, PF01957

8.A.21.2.2  QmcA protein (bacterial homologue) of 305 aas and 1 TMS (N-terminal). May play a role in the quality control of integral membrane proteins. There is no evidence that it plays a role in transport.
  Example: QmcA of E. coli
  Protein: qmcA (P0AA53) - Protein QmcA - Escherichia coli (strain K12) - 1 TMS - Cell inner membrane / Single-pass type I membrane protein

8.A.21.2.3  Prohibitin, Wph or Phb, of273 aas and 1 N-terminal TMS.
  Example: Prohibitin of Triticum aestivum (Wheat)
  Protein: Q84VJ0 - Prohibitin protein Wph - Triticum aestivum (Wheat) - 1 TMS

8.A.21.2.4  Signal peptide peptidase of 325 aas and 4 or 5 TMSs, SppA1.
  Example: Peptidase of Bdellovibrio exovorus
  Protein: M4VAL8 - Signal peptide peptidase - Bdellovibrio exovorus JSS - 4 TMS

8.A.21.2.5  Modulator of FtsH protease, HflK, of 266 aas and 1 strong N-terminal TMS as well as as many as 3 or 4 additional less hydrophobic peaks that could be TMSs. It shows strong similarity to recognized stomatin proteins and may function with an uncharacterized protein of 231 aas and 6 TMSs in a 2 + 2 + 2 TMS arrangement encoded by the gene adjacent to the hflK gene. This latter uncharacterized protein exhibits weak similarity to the second half of the NfeD protease (TC# 8.A.21.2.1). The protease domain of NfeD is in the first half.
  Example: HflK/ORF of Candidatus Thorarchaeota archaeon AB_25
  Proteins: OLS28719 - OLS28719.1 Modulator of FtsH protease HflK - Candidatus Thorarchaeota archaeon AB_25 - 1 TMS; OLS28720 - OLS28720.1 hypothetical protein ThorAB25_17970 - Candidatus Thorarchaeota archaeon AB_25 - 6 TMS

8.A.21.2.6  Membrane protease of 289 aas and 2 or 3 N-terminal TMSs of the stomatin/prohibitin family. The gene encoding this protein is adjacent to the two genes encoding an ABC exporter with TC# 3.A.1.143.4.
  Example: Protease of Thermobacillus composti KWC4
  Substrates: protein
  Protein: AGA59064 - AGA59064.1 membrane protease subunit, stomatin/prohibitin - Thermobacillus composti KWC4 - 3 TMS

8.A.21.2.7  Signal peptide peptidase SppA (protease IV in the chromatophore of Paulinella chromatophora of 276 aas.
  Example: SppA of Paulinella chromatophora
  Substrates: protein
  Protein: ACB43148.1 - signal peptide peptidase SppA (protease IV) (chromatophore) - Paulinella chromatophora - 1 TMS

8.A.21.2.8  Prohibitin, Phb, of 272 aas and 1 N-terminal TMS. It plays a role in glucose homeostasis in adipose tissue. Expression of its structural gene is affected by emodin which also decreases body weight and blood lipids while increasing glucose tolerance and ceramides (Cheng et al. 2021). Together with PHB2, it forms large ring complexes (prohibitin complexes) in the inner mitochondrial membrane (IMM) and functions as a chaperone protein that stabilizes mitochondrial respiratory enzymes and maintains IMM mitochondrial integrity. It regulates mitochondrial respiratory activity, playing a role in cellular aging (Coates et al. 2001). Bakuchiol targets prohibitins and mitochondrial proteins including VDACs (Shoji et al. 2024).
  Example: Phb of Homo sapiens
  Protein: PHB1 (P35232) - Prohibitin 1 - Homo sapiens (Human) - 1 TMS - Mitochondrion inner membrane

8.A.21.2.9  Hypersensitive induced response protein 3, HIR3, of 287 aas and 1 N-terminal TMS. It was isolated from wheat infected by stripe rust fungus. It contains the SPFH (Stomatins, Prohibitins, Flotillins and HflK/C) protein domain typical of stomatins which serve as a negative regulators of univalent cation permeability, especially for potassium (Yu et al. 2008).
  Example: HIR3 of Triticum aestivum (Wheat)
  Protein: LOC123103768 (B6D9L4) - Hypersensitive induced response protein 3 - Triticum aestivum (Wheat)

8.A.21.2.10  Membrane protease subunit, stomatin/prohibitin homolog, NCgl2533 of 432 aas and 1 strongly hydrophobic N-terminal TMS followed immediately by three moderately hydrophobic potential TMSs. Expression of NCgl2533 increased the alanine concentration in cell culture (Nanatani et al. 2022).
  Example: NCgl2533 of Corynebacterium glutamicum
  Substrates: alanine
  Protein: CGL_RS07685 (Q8NQA5) - Membrane protease subunits, stomatin/prohibitin homologs - Corynebacterium glutamicum (strain ATCC 13032 / DSM 20300 / BCRC 11384 / JCM 1318 / LMG 3730 / NCIMB 10025) - 1 TMS

8.A.21.3.1  Flotillin-1 (FLOT1) or Reggie 2 (Reg2) of 423 aas and 1 N-terminal TMS. Flotillin upregulation is necessary and sufficient to promote epithelial and mesenchymal cancer cell invasion and ECM degradation by controlling endocytosis and delivery of the transmembrane protease, MT1-MMP or MMP14 (TC# 8.B.14.2.3) to the endolysosomal recycling compartment (Planchon et al. 2018). Flotillin-2, a paralog of Flotillin-1 (48% identity) (see TC# 8.A.21.3.2), serves the same or an overlapping function. Flotillin-1 interacts with and sustains the surface levels of the TRPV2 channel (Hu et al. 2021). REG2 regulates Ca2+ influx and insulin secretion in pancreatic islets. It forms a cascade of glutathione peroxidase-1 (Gpx1)/REG2/CaV1.2 (TC# 1.A.1.11.4) to explain how REG2 depletion in overexpressing islets decreases its binding to CaV1.2, resulting in uninhibited Ca2+ influx and augmented GSIS. This bridges redox biology, tissue regeneration, and insulin secretion (Yan et al. 2022).
  Example: Flotillin-1 or REG2 of Homo sapiens
  Protein: FLOT1 (O75955) - Flotillin-1 - Homo sapiens (Human) - 1 TMS - Cell membrane / Peripheral membrane protein

8.A.21.3.2  Flotillin-2 (Flot-2 or Flot2) or Reggie 1 (Reg-1 or Reg1), of 428 aas and 1 N-terminal TMS. It may play a role in axon growth and regeneration as well as in epidermal cell adhesion and epidermal structure and function (Lang et al. 1998).
  Example: Flot-2 of Rattus norvegicus (Rat)
  Protein: Flot2 (Q9Z2S9) - Flotillin-2 - Rattus norvegicus (Rat) - 1 TMS - Membrane